Functional roles, each with the reactions it catalyses.

Undecaprenyl diphosphate synthase (EC 2.5.1.31)
  Isopentenyldiphosphate + Farnesyldiphosphate => PPi + trans,trans,cis-Geranylgeranyl diphosphate (rxn03843)
  8 Isopentenyldiphosphate + Farnesyldiphosphate => 8 PPi + Bactoprenyl diphosphate (rxn09345)
4-hydroxybenzoate polyprenyltransferase (EC 2.5.1.39)
  4-Hydroxybenzoate + Farnesylfarnesylgeraniol => PPi + 3-Octaprenyl-4-hydroxybenzoate (rxn03893)
  4-Hydroxybenzoate + Solanesyl diphosphate => PPi + Nonaprenyl-4-hydroxybenzoate (rxn05034)
Chlorophyll a synthase ChlG (EC 2.5.1.62)
  2 H+ + Chlorophyllide + Phytyl diphosphate <=> PPi + Chlorophyll a (rxn04161)
1-hydroxy-2-methyl-2-(E)-butenyl 4-diphosphate synthase (EC 1.17.7.1)
  NADH + 2-C-methyl-D-erythritol2-4-cyclodiphosphate => H2O + NAD + 1-Hydroxy-2-methyl-2-butenyl 4-diphosphate (rxn05293)
CDP-diacylglycerol--serine O-phosphatidyltransferase (EC 2.7.8.8)
  L-Serine + CDP-1,2-didodecanoylglycerol <=> CMP + 2 H+ + phosphatidylserine didodecanoyl (rxn09205)
  L-Serine + CDP-1,2-ditetradecanoylglycerol <=> CMP + 2 H+ + phosphatidylserine ditetradecanoyl (rxn09206)
  L-Serine + CDP-1,2-ditetradec-7-enoylglycerol <=> CMP + 2 H+ + phosphatidylserine ditetradec-7-enoyl (rxn09207)
  L-Serine + CDP-1,2-dihexadecanoylglycerol <=> CMP + 2 H+ + phosphatidylserine dihexadecanoyl (rxn09208)
  L-Serine + CDP-1,2-dihexadec-9-enoylglycerol <=> CMP + 2 H+ + phosphatidylserine dihexadec-9-enoyl (rxn09209)
  L-Serine + CDP-1,2-dioctadecanoylglycerol <=> CMP + 2 H+ + phosphatidylserine dioctadecanoyl (rxn09210)
  L-Serine + CDP-1,2-dioctadec-11-enoylglycerol <=> CMP + 2 H+ + phosphatidylserine dioctadec-11-enoyl (rxn09211)
  L-Serine + CDP-1,2-diisoheptadecanoylglycerol <=> CMP + 2 H+ + Diisoheptadecanoylphosphatidylserine (rxn10226)
  L-Serine + CDP-1,2-dianteisoheptadecanoylglycerol <=> CMP + 2 H+ + Dianteisoheptadecanoylphosphatidylserine (rxn10227)
  L-Serine + CDP-1,2-diisotetradecanoylglycerol <=> CMP + 2 H+ + Diisotetradecanoylphosphatidylserine (rxn10228)
  L-Serine + CDP-1,2-diisopentadecanoylglycerol <=> CMP + 2 H+ + Diisopentadecanoylphosphatidylserine (rxn10229)
  L-Serine + CDP-1,2-dianteisopentadecanoylglycerol <=> CMP + 2 H+ + Dianteisopentadecanoylphosphatidylserine (rxn10230)
  L-Serine + CDP-1,2-diisohexadecanoylglycerol <=> CMP + 2 H+ + Diisohexadecanoylphosphatidylserine (rxn10231)

Name of this SEED subsystem: COG1836
Class: Experimental Subsystems > Plant-Prokaryote DOE project